Organism: Saccharomyces cerevisiae S288C
Source: YHTP2008, clusters from affinity purification and mass spectrometry

Subunits:
1. MCD1
2. SMC1
3. SMC3

Related known complex: Sister chromatid cohesion complex

Complex: High-throughput cluster 143